L-dopa and L-dopachrome biosynthesis

Source: MetaCyc pathway diagram

Processes:
1. O2 + tyr => dopaquinone + H2O
   catalysed by: tyrosinase (subunit 1 tyrosinase, subunit 2 tyrosinase) (needs or is activated by Cu2+) (inhibited by 2-mercaptobenzothiazole, tropolone); tyrosinase
2. dopaquinone => leucodopachrome + H+
3. leucodopachrome + dopaquinone => L-dopachrome + L-dopa

Identifier: PWY-6481
